Candidate Homo sapiens genes, from OCR of the figure and alias matching: IL1R2, MYD88, IRAK4, IRAK1, TRAF6

Caption: Schematic presentation of IL-1β signal transduction. Left: The IL-1 receptor antagonist (IL-1Ra) binds to the IL-1 type I receptor (IL-1RI), which fails to initiate signal transduction; Middle: IL-1β binding to IL-1RI triggers a functional signaling pathway. This recruits myeloid differentiation primary response protein 88 (MyD88), followed by phosphorylation (“P”) and activation of interleukin-1 receptor-associated kinase 4 (IRAK4). Subsequent phosphorylation of IRAK1, IRAK2, and tumor necrosis factor receptor-associated factor 6 (TRAF6) occurs, with activated TRAF6 inducing the activation of transforming growth factor-β-activated kinase 1 (TAK-1). TAK-1 then activates downstream cascades, including the mitogen-activated protein kinase (MAPK) pathway and the nuclear factor kappa-light-chain-enhancer of activated B cells (NF-κB) pathway. These pathways translocate to the nucleus to regulate gene transcription, such as the induction of activator protein 1 (AP-1); Right: IL-1β binding to the IL-1 type II receptor (IL-1RII) does not transduce a signal
Paper: Mechanistic insights into IL-1β-mediated progression of tendinopathy. Yuchi Zhang, et al. Front Immunol. 2025 Oct 31;16(NA). PMC12615462, F3
Pathway figure: Schematic presentation of IL-1B signal transduction
